MNXR95617: Alkyl glycerol phosphate transport

Reaction: 1-alkyldihydroxyacetone phosphate (MNXM163632) [side 1] = 1-alkyldihydroxyacetone phosphate (MNXM163632) [side 2]
Mass and charge balanced. Transport between compartments.
Compounds:
- 1-alkyldihydroxyacetone phosphate (MNXM163632; biggM:akdhap_cho)

The same reaction in each source database:
- BiGG AGPex_cho (Alkyl glycerol phosphate transport): 1-alkyldihydroxyacetone phosphate [peroxisome] = 1-alkyldihydroxyacetone phosphate [cytosol]
